MyD88 dependent cascade initiated on endosome

Organism: Homo sapiens
Source: Reactome R-HSA-975155

Parent pathway: Toll Like Receptor 7/8 (TLR7/8) Cascade; Toll Like Receptor 9 (TLR9) Cascade
Contains the pathways:
- TRAF6 mediated IRF7 activation in TLR7/8 or 9 signaling
- TRAF6 mediated induction of NFkB and MAP kinases upon TLR7/8 or 9 activation

Upon binding of their ligands, TLR7/8 and TLR9 recruit a cytoplasmic adaptor MyD88 and IRAKs, downstream of which the signaling pathways are divided to induce either inflammatory cytokines or type I IFNs.
References, PMID: 16497588, 20237413, 15276183, 18652679

Steps in order:

Step 1: MyD88 interacts with the activated TLR receptor 7, 8 or 9
MyD88 binds to IRAK (IL-1 receptor-associated kinase) and the receptor heterocomplex (the signaling complex) and thereby mediates the association of IRAK with the receptor. MyD88 therefore couples a serine/threonine protein kinase to the receptor complex.
Reaction: Activated TLR7-9 homodimers [endolysosome membrane] + 2 MyD88 [cytosol] => MyD88 complexed with the activated TLR receptor [endosome membrane]
Where:
  Activated TLR7-9 homodimers = any of C-ter TLR7 dimer:TLR7, TLR8 ligands, C-ter TLR9 dimer:unmethylated CpG DNA, G analog:C-ter TLR7 dimer
  C-ter TLR7 dimer:TLR7, TLR8 ligands = complex of C-ter TLR7 dimer, TLR7, TLR8 ligands
  C-ter TLR7 dimer = complex of 2 C-ter TLR7
  TLR7, TLR8 ligands = any of GU-rich ssRNA, Imidazoquinoline compounds
  GU-rich ssRNA = any of SARS-CoV-1 GU-rich ssRNA, HIV1 GU-rich ssRNA, Influenza GU-rich ssRNA, SARS-CoV-2 GU-rich ssRNA
  Imidazoquinoline compounds = any of R-848, IMIQ
  R-848 = resiquimod
  IMIQ = imiquimod
  C-ter TLR9 dimer:unmethylated CpG DNA = complex of C-ter-TLR9 dimer, Unmethylated CpG DNA
  C-ter-TLR9 dimer = complex of 2 TLR9(?-1032)
  G analog:C-ter TLR7 dimer = complex of G analog, C-ter TLR7 dimer
  G analog = any of 2',3'-cyclic GMP, Gua-Rib, 8-OHdG, dG
  Gua-Rib = guanosine
  8-OHdG = 8-hydroxy-2'-deoxyguanosine
  dG = 2'-deoxyguanosine
  MyD88 complexed with the activated TLR receptor = complex of MYD88 homodimer, Activated TLR7-9 homodimers
  MYD88 homodimer = complex of 2 MyD88
References, PMID: 9430229, 15361868, 12447442, 15492225
Follows, from another pathway: C-ter TLR7 dimer binds TLR7, TLR8 ligands (in SARS-CoV-1 activates/modulates innate immune responses); C-ter TLR7 dimer binds SARS-CoV-2 GU-rich ssRNA (in SARS-CoV-2 activates/modulates innate and adaptive immune responses); TLR8 dimer binds SARS-CoV-2 GU-rich ssRNA (in SARS-CoV-2 activates/modulates innate and adaptive immune responses); C-ter TLR7 dimer binds imiquimod (in Toll Like Receptor 7/8 (TLR7/8) Cascade); TLR8 dimer binds TLR7, TLR8 ligands (in Toll Like Receptor 7/8 (TLR7/8) Cascade); Engulfed CpG DNA binds to endosomal C-ter TLR9 (in Toll Like Receptor 9 (TLR9) Cascade)
Next: step 2

Step 2: MyD88 oligomerization within the complex of activated TLR 7/8 or 9 : MyD88
Structural analysis of MyD88:IRAK4 and MyD88:IRAK4:IRAK2 suggested that upon MyD88 recruitment to an activated dimerized TLR the MyD88 death domains clustering induces the formation of Mydosome, a large oligomeric signaling platform (Motshwene PG et al 2009, Lin SC et al 2010). Assembly of these Myddosome complexes brings the kinase domains of IRAKs into proximity for phosphorylation and activation. The oligomer complex stoichiometry was reported as 7:4 and 8:4 for MyD88:IRAK4 (Motshwene PG et al 2009), and 6:4:4 in the complex of MyD88:IRAK4:IRAK2(Lin SC et al 2010).
Reaction: MyD88 complexed with the activated TLR receptor [endosome membrane] + 4 MyD88 [cytosol] => oligo-MyD88:activated TLR7-9 [endosome membrane]
Where:
  oligo-MyD88:activated TLR7-9 = complex of MyD88 oligomer, Activated TLR7-9 homodimers
  MyD88 oligomer = complex of 6 MyD88
References, PMID: 19592493, 20966070, 20485341
Next: step 3

Step 3: IRAK4 binds to the activated TLR7/8 or 9 receptor:MyD88 complex
IRAK4 is the mammalian homolog of Drosophila melanogaster Tube [Towb P et al 2009; Moncrieffe MC et al 2008]. Like Tube, IRAK4 possesses a conserved N-terminal death domain (DD), which mediates interactions with MyD88 at one binding site and a downstream IRAK kinase at the other, thereby bridging MyD88 and IRAK1/2 association [Towb P et al 2009; Lin SC e al 2010]. IRAK-4 plays a critical role in Toll receptor signaling - any interference with IRAK-4's kinase activity virtually abolishes downstream events. This is not the case with other members of the IRAK family [Suzuki N et al 2002; Li S et al 2002].
Reaction: 4 IRAK4 [cytosol] + oligo-MyD88:activated TLR7-9 [endosome membrane] => IRAK4:oligo-MyD88:activated TLR 7/8 or 9 [endosome membrane]
Where:
  IRAK4:oligo-MyD88:activated TLR 7/8 or 9 = complex of 4 IRAK4, oligo-MyD88:activated TLR7-9
References, PMID: 12297423, 11960013, 16286015, 18794297
Next: step 4

Step 4: IRAK4 autophosphorylation in the complex with MyD88:activated TLR 7/8 or 9
IRAK4 is activated by autophosphorylation at 3 positions within the kinase activation loop, Thr-342, Thr-345 and Ser-346.
Reaction: IRAK4:oligo-MyD88:activated TLR 7/8 or 9 [endosome membrane] + 12 ATP [cytosol] => 12 ADP [cytosol] + p-S,2T-IRAK4:oligo-MyD88:activated TLR7/8 or 9 receptor [endosome membrane]
Catalysed by: IRAK4:oligo-MyD88:activated TLR 7/8 or 9 [endosome membrane], protein serine/threonine kinase activity (active unit: IRAK4) (EC 2.7.11.-)
Where:
  p-S,2T-IRAK4:oligo-MyD88:activated TLR7/8 or 9 receptor = complex of 4 IRAK4(phosphorylated), oligo-MyD88:activated TLR7-9
  IRAK4(phosphorylated): with O-phospho-L-threonine at 342, O-phospho-L-threonine at 345, O-phospho-L-serine at 346
References, PMID: 17141195, 17485511
Next: step 5

Step 5: IRAK1/or IRAK2 binds to the activated IRAK4 :MyD88:activated TLR 7/8 or 9
MYD88 recruits unphosphorylated, inactive IRAK1 to the IL1 receptor complex.
IRAK2 has been implicated in IL1R and TLR signaling by the observation that IRAK2 can associate with MyD88 and Mal (Muzio et al. 1997). Like IRAK1, IRAK2 is activated downstream of IRAK4 (Kawagoe et al. 2008). It has been suggested that IRAK1 activates IRAK2 (Wesche et al. 1999) but IRAK2 phosphorylation is observed in IRAK1–/– mouse macrophages while IRAK4 deficiency abrogates IRAK2 phosphorylation (Kawagoe et al. 2008), suggesting that activated IRAK4 phosphorylates IRAK2 as it does IRAK1. IL6 production in response to IL1beta is impaired in embryonic fibroblasts from IRAK1 or IRAK2 knockout mice and abrogated in IRAK1/2 dual knockouts (Kawagoe et al. 2007) suggesting that IRAK1 and IRAK2 are both involved in IL1R signaling downstream of IRAK4.
Reaction: 4 IRAK1, IRAK2 [cytosol] + p-S,2T-IRAK4:oligo-MyD88:activated TLR7/8 or 9 receptor [endosome membrane] => IRAK1/or IRAK2 :p-S,2T-IRAK4:oligo-MyD88:activated TLR 7/8 or 9 [endosome membrane]
Where:
  IRAK1, IRAK2 = any of IRAK1, IRAK2
  IRAK1/or IRAK2 :p-S,2T-IRAK4:oligo-MyD88:activated TLR 7/8 or 9 = complex of p-S,2T-IRAK4:oligo-MyD88:activated TLR7/8 or 9 receptor, 4 IRAK1/ IRAK2
  IRAK1/ IRAK2 = any of IRAK1, IRAK2
References, PMID: 9374458, 19224918, 18438411, 12150927, 16024789, 17878161, 17890055, 15767370
Next: step 9, step 6

Step 6: First phosphorylation of IRAK1 by IRAK4 bound to MyD88:activated TLR 7/8 or 9
First, IRAK1 is phosphorylated at Thr209 by IRAK4. This results in a conformational change of the kinase domain, permitting further phosphorylations to take place. Substitution of Thr209 by alanine results in a kinase-inactive IRAK1.
Reaction: IRAK1:p-S,2T-IRAK4 :oligo-MyD88:activated TLR 7/8 or 9 [endosome membrane] + 4 ATP [cytosol] => p-IRAK1:p-IRAK4:oligo-MyD88:activated TLR7/8 or 9 complex [endosome membrane] + 4 ADP [cytosol]
Catalysed by: IRAK1:p-S,2T-IRAK4 :oligo-MyD88:activated TLR 7/8 or 9 [endosome membrane], protein serine/threonine kinase activity (active unit: IRAK4(phosphorylated)) (EC 2.7.11.-)
Where:
  IRAK1:p-S,2T-IRAK4 :oligo-MyD88:activated TLR 7/8 or 9 = complex of 4 IRAK1, p-S,2T-IRAK4:oligo-MyD88:activated TLR7/8 or 9 receptor
  p-IRAK1:p-IRAK4:oligo-MyD88:activated TLR7/8 or 9 complex = complex of p-S,2T-IRAK4:oligo-MyD88:activated TLR7/8 or 9 receptor, 4 p-T209-IRAK1
  p-T209-IRAK1: with O-phospho-L-threonine at 209
References, PMID: 11960013, 14625308
Next: step 7

Step 7: Second phosphorylation of IRAK1 by IRAK4 bound to MyD88: activated TLR 7/8 or 9
Second, Thr387 in the activation loop is phosphorylated, leading to full enzymatic activity.
Reaction: p-IRAK1:p-IRAK4:oligo-MyD88:activated TLR7/8 or 9 complex [endosome membrane] + 4 ATP [cytosol] => 4 ADP [cytosol] + pp-IRAK1:p-IRAK4:oligo-MyD88:activated TLR 7/8 or 9 complex [endosome membrane]
Catalysed by: p-IRAK1:p-IRAK4:oligo-MyD88:activated TLR7/8 or 9 complex [endosome membrane], protein serine/threonine kinase activity (active unit: IRAK4(phosphorylated)) (EC 2.7.11.-)
Where:
  pp-IRAK1:p-IRAK4:oligo-MyD88:activated TLR 7/8 or 9 complex = complex of 4 p-T209,387-IRAK1, p-S,2T-IRAK4:oligo-MyD88:activated TLR7/8 or 9 receptor
  p-T209,387-IRAK1: with O-phospho-L-threonine at 209, O-phospho-L-threonine at 387
References, PMID: 14625308
Next: step 8

Step 8: Multiple IRAK1 autophosphorylation steps within the complex pIRAK4:MyD88:activated TLR7/8 or 9
A series of sequential phosphorylation events lead to full or hyper-phopshorylation of IRAK1. Under in vitro conditions these are all autophosphorylation events. First, Thr-209 is phosphorylated resulting in a conformational change of the kinase domain. Next, Thr-387 in the activation loop is phosphorylated, leading to full enzymatic activity. Several additional residues are phosphorylated in the proline-, serine-, and threonine-rich (ProST) region between the N-terminal death domain and kinase domain. Hyperphosphorylation of this region leads to dissociation of IRAK1 from the upstream adapters MyD88 and Tollip. The significance of these phosphorylation events is not clear; the kinase activity of IRAK1 is dispensable for IL1-induced NFkB and MAP kinase activation (Knop & Martin, 1999), unlike that of IRAK4 (Suzuki et al. 2002; Kozicak-Holbro et al. 2007), so IRAK1 is believed to act primarily as an adaptor for TRAF6 (Conze et al. 2008).
Reaction: pp-IRAK1:p-IRAK4:oligo-MyD88:activated TLR 7/8 or 9 complex [endosome membrane] + 16 ATP [cytosol] => p-3S,3T-IRAK1:p-S,2T-IRAK4:oligo-MyD88:activated TLR7/8 or 9 [endosome membrane] + 16 ADP [cytosol]
Catalysed by: pp-IRAK1:p-IRAK4:oligo-MyD88:activated TLR 7/8 or 9 complex [endosome membrane], protein serine/threonine kinase activity (active unit: p-T209,387-IRAK1) (EC 2.7.11.-)
Where:
  p-3S,3T-IRAK1:p-S,2T-IRAK4:oligo-MyD88:activated TLR7/8 or 9 = complex of 4 p-2S,S376,T,T209,T387-IRAK1, p-S,2T-IRAK4:oligo-MyD88:activated TLR7/8 or 9 receptor
  p-2S,S376,T,T209,T387-IRAK1: with O-phospho-L-threonine at 387, O-phospho-L-serine at 376, O-phospho-L-threonine at 209, 2 x O-phospho-L-serine, O-phospho-L-threonine
References, PMID: 17337443, 11923871, 14625308, 18347055, 10217414
Next: step 10

Step 9: Phosphorylation of IRAK2 bound to the activated IRAK4:MyD88 oligomer:activated TLR 7/8 or 9
IRAK4 deficient macrophages fail to induce IRAK2 phosphorylation (Kawagoe et al. 2008), suggesting that activated IRAK4 phosphorylates IRAK2 as it does IRAK1.
Phosphorylation sites of IRAK2 remain to be characterized.
Reaction: IRAK2:p-S,2T-IRAK4:oligo-MyD88:activated TLR 7/8 or9 [endosome membrane] + 4 ATP [cytosol] => p-IRAK2:p-IRAK4:oligo-MyD88:activated TLR 7/8 or9 [endosome membrane] + 4 ADP [cytosol]
Catalysed by: IRAK2:p-S,2T-IRAK4:oligo-MyD88:activated TLR 7/8 or9 [endosome membrane], protein serine/threonine kinase activity (active unit: IRAK4) (EC 2.7.11.-)
Where:
  IRAK2:p-S,2T-IRAK4:oligo-MyD88:activated TLR 7/8 or9 = complex of p-S,2T-IRAK4:oligo-MyD88:activated TLR7/8 or 9 receptor, 4 IRAK2
  p-IRAK2:p-IRAK4:oligo-MyD88:activated TLR 7/8 or9 = complex of 4 p-IRAK2, p-S,2T-IRAK4:oligo-MyD88:activated TLR7/8 or 9 receptor
  p-IRAK2: with phosphorylated residue
References, PMID: 18438411
Next: step 10

Step 10: TRAF6 binds to hp- IRAK1/or p-IRAK2:p-IRAK4:MyD88:activated TLR7/8 or 9
Hyperphosphorylated IRAK1, still within the receptor complex, binds TRAF6 through multiple regions including the death domain, the undefined domain and the C-terminal C1 domain (Li et al. 2001). The C-terminal region of IRAK-1 contains three potential TRAF6-binding sites; mutation of the amino acids (Glu544, Glu587, Glu706) in these sites to alanine greatly reduces activation of NFkappaB (Ye et al. 2002).
IRAK-2 has two TRAF6 binding motifs that are responsible for initiating TRAF6 signaling transduction (Ye H et al 2002). IRAK2 point mutants with mutated TRAF6-binding motifs abrogate NFkB activation and are incapable to stimulate TRAF6 ubiquitination (Keating SE et al 2007).
Reaction: hp-IRAK1 or p-IRAK2 bound to the pIRAK4:MyD88:activated TLR7/8 or 9 complex [endosome membrane] + 4 TRAF6 [cytosol] => TRAF6:hp-IRAK1/or p-IRAK2:p-IRAK4:oligo-MyD88:activated TLR7/8 or 9 [endosome membrane]
Where:
  hp-IRAK1 or p-IRAK2 bound to the pIRAK4:MyD88:activated TLR7/8 or 9 complex = complex of 4 hp-IRAK1/p-IRAK2, p-S,2T-IRAK4:oligo-MyD88:activated TLR7/8 or 9 receptor
  hp-IRAK1/p-IRAK2 = any of p-2S,S376,T,T209,T387-IRAK1, p-IRAK2
  TRAF6:hp-IRAK1/or p-IRAK2:p-IRAK4:oligo-MyD88:activated TLR7/8 or 9 = complex of hp-IRAK1 or p-IRAK2 bound to the pIRAK4:MyD88:activated TLR7/8 or 9 complex, 4 TRAF6
References, PMID: 11287640, 12138165, 8837778, 12140561, 17878161, 18070982
Leads on, in another pathway, to: TRAF6 interacts with IRF7 upon TLR7/8 or 9 activation (in TRAF6 mediated IRF7 activation in TLR7/8 or 9 signaling); Dissociation of hp-IRAK1/or IRAK2:TRAF6-oligomer from the p-IRAK4 :oligo-Myd88:activated TLR7/8 or 9 complex (in TRAF6 mediated induction of NFkB and MAP kinases upon TLR7/8 or 9 activation)

Participating genes (sub-pathways included) (102): AGER, ALPK1, APP, ATF1, ATF2, BTRC, CASP8, CD14, CHUK, CREB1, CUL1, DUSP3, DUSP4, DUSP6, DUSP7, ECSIT, ELK1, FBXW11, FOS, HMGB1, IKBIP, IKBKB, IKBKG, IRAK1, IRAK2, IRAK4, IRF7, JUN, LRRC14, LY96, MAP2K1, MAP2K3, MAP2K4, MAP2K6, MAP2K7, MAP3K1, MAP3K7, MAP3K8, MAPK1, MAPK10, MAPK11, MAPK14, MAPK3, MAPK7, MAPK8, MAPK9, MAPKAPK2, MAPKAPK3, MEF2A, MEF2C, MYD88, N4BP1, NFKB1, NFKB2, NFKBIA, NFKBIB, NKIRAS1, NKIRAS2, NLRC5, NLRX1, NOD1, NOD2, PELI1, PELI2, PELI3, PPP2CA, PPP2CB, PPP2R1A, PPP2R1B, PPP2R5D, RELA, RIPK2, RPS27A, RPS6KA1, RPS6KA2, RPS6KA3, RPS6KA5, S100A12, S100B, SAA1, SKP1, TAB1, TAB2, TAB3, TICAM1, TICAM2, TIFA, TLR4, TLR7, TLR9, TNIP2, TP53, TRAF2, TRAF6, UBA52, UBB, UBC, UBE2N, UBE2V1, USP14, USP18, VRK3
Severe acute respiratory syndrome coronavirus 2 genes: N